# mmu-miR-804

Organism: Mus musculus
Source: miRTarBase
Content: experimentally tested microRNA to target interactions; genes are those of the organism named

Weak evidence from HITS-CLIP, PMID 21258322 (195):
Slc35e1 Tnfaip6 Afap1 Fitm2 Cercam Syt15 Il1rl1 Pigv Mmp25 Cep97 Slc2a4 Plin3 Zdhhc3 Lpp Ift56 Akap8 Ttc5 Strbp Dnase2a Zfp558 Rfxank Sco1 Sfxn2 Nmrk2 Gfpt1
Mcm5 Prpf4 Rbm34 Cyb5d2 Kalrn Trmt10a Ppih Zfp697 Helb Tmx4 Rdh13 Cdr2l Slc39a1 Cst6 Sgms2 Med18 P2ry4 Zfp952 Tspyl1 Orc4 Mrpl15 Mga Kcnj10 Acer1 Sap18
Olr1 Mylk4 Ubac1 Mrpl40 Lrrn4cl Vsig10 Dars2 Smco1 Dennd6a Pdxk Bysl Zfp882 Ddhd2 Gk5 Nucleolin Igfbpl1 Sgms1 Sema4b Gpr68 Arvcf Commd8 Polr3gl Angptl7 Trim27 Plekhh1
Aqp7 Rrp1b Akap5 Ebna1bp2 Rragd 6030458C11Rik Tln2 Vamp3 Cd93 Tmem278 Gipc1 Gata5 Slc27a1 Ube2v2 Exosc4 Dll3 Gdf3 Gaa Zfp799 Ttll1 Pclaf Pex13 Spib Tigd3 Pin1
Ccdc157 Slc35e2 Nop16 Pcdhb13 Zmat3 Srxn1 Paqr5 Mrgprb1 N4bp2l2 Mrpl17 Man2a2 Npat Ranbp3l Rad1 Abi2 Tspan13 Sec22c Paxip1 Tapbp Zfp830 Ercc6 Ube2n Thap2 Bach2 Tmem263
Sox7 Gpr157 Zfp459 Zfp874b Knop1 Tox4 Slc38a6 Tor1aip2 Dhdh Cwc25 Gje1 Rab27a Bloc1s3 Ctps2 D17H6S53E Efr3b Tcf25 Slc25a51 Ecm2 Nkiras1 Gdpgp1 Gpcpd1 Zfp37 Slc11a2 Fbxo43
Ranbp17 Zfp317 Senp5 Riok3 Pnpla3 Ccdc127 Zbtb8a Rnd1 Pum3 Ajuba Gtpbp3 Lrrc58 Stxbp5l 9330159F19Rik Dhx37 Trim36 Fzd7 Ncbp3 Pde4c Cbfa2t2 Lix1 Git2 Ncan Tfcp2 Zfp113
Kcnk6 Ston2 Cdnf Isg20l2 Rbm11 Kbtbd2 Slc6a20b Slc15a1 Soat1 Scd4 Rasl12 Iba57 Bpnt1 Rac2 Ntf5 Zfp385c Emc1 Ptpn2 Mrpl35 Gnl3l

Weak evidence from HITS-CLIP, PMID 23142080 (1):
Xk

Weak evidence from HITS-CLIP, PMID 23597149 (6):
Supt7l, Asb7, Gm14137, Atad2, Dynll1, Airim

Weak evidence from HITS-CLIP, PMID 25083871 (19):
Acmsd, Zfp780b, Xrcc2, Reep3, Gpatch11, Slc8b1, Kl, Slc17a5, Eno2, Mrpl51, Zc3hav1l, Arhgap19, Dpy19l3, Ooep, Irgm2, Cpne9, Ctsa, Ostf1, Gcnt4
